Category: Hereditary, Type VII, Motor and Sensory Neuropathy
Organism: Homo sapiens
Source: DisGeNet, disease

Members (5):
1. AMACR, EGR2, MPZ, PMP22, PRX